MNXR193002: ribonucleoside-triphosphate reductase (thioredoxin)

Reaction: CTP (MNXM1103718) + a reduced thioredoxin (MNXM741335) = dCTP (MNXM360) + an oxidized thioredoxin (MNXM729078) + H2O (WATER)
Mass and charge balanced.
EC numbers: 1.17.4.2 (ribonucleoside-triphosphate reductase (thioredoxin))

The same reaction in each source database:
- MetaCyc RXN-21264: dCTP + an oxidized thioredoxin + H2O <= CTP + a reduced thioredoxin
